A KEGG ortholog group

Pathways:
- Viral life cycle - HIV-1 (map03250)
- Virion - Hepatitis viruses (map03272)
- Endocytosis (map04144)

Functional classification:
- KEGG Orthology (KO) > Brite Hierarchies > Protein families: genetic information processing > Membrane trafficking
- KEGG Orthology (KO) > Brite Hierarchies > Protein families: signaling and cellular processes > Exosome
- Membrane trafficking > Endosome - Lysosome transport > Endosomal sorting complexes required for transport (ESCRT) > ESCRT-I complex
- Exosome > Exosomal proteins > Proteins found in most exosomes

This ortholog is ESCRT-I complex subunit TSG101.
KEGG ortholog K12183
Symbol: TSG101, STP22, VPS23

Genes in model organisms:
- Homo sapiens (human): TSG101
- Mus musculus (house mouse): Tsg101
- Drosophila melanogaster (fruit fly): TSG101
- Caenorhabditis elegans (nematode): tsg-101
- Saccharomyces cerevisiae (budding yeast): STP22
- Arabidopsis thaliana (thale cress): AT2G38830, ELC, ELC-Like
- Rattus norvegicus (rat): Tsg101
- Danio rerio (zebrafish): tsg101b, tsg101a
- Oryza sativa japonica (Japanese rice): 4331267

References:
- Carlton JG and Martin-Serrano J. Parallels between cytokinesis and retroviral budding: a role for the ESCRT machinery. Science 316:1908-12 (2007) doi:10.1126/science.1143422
